cysteine biosynthesis II

Organism: Mus musculus
Source: MouseCyc (gene list; steps from MetaCyc)

Steps:
1. L-homocysteine + L-serine <=> H2O + L-cystathionine (EC 4.2.1.22; CYSTATHIONINE-BETA-SYNTHASE-RXN)
2. L-cystathionine + H2O => ammonium + 2-oxobutanoate + L-cysteine (EC 4.4.1.1; CYSTAGLY-RXN)

Genes (2): Cbs, Cth

Identifier: CYSTEINE-SYN2-PWY
Synonyms: cysteine biosynthesis II
Pathway class: L-cysteine Biosynthesis
Linked pathways: L-cysteine -> glutathione biosynthesis; L-homocysteine -> L-homocysteine biosynthesis
References: PMID 15042590, 10509018

Summary (from the reference record of this pathway):
Cysteine is a proteinogenic amino acid and sulfur source in S. cerevisiae. As a thiol-containing amino acid, cysteine plays an important role in stabilizing protein structure via disulfide bridges and possesses numerous biochemical properties that can facilitate enzyme catalysis. It is also involved in the biosynthesis of glutathione, a tripeptide that acts as a cellular redox buffer.

S. cerevisiae synthesizes cysteine through the reverse transsulfuration pathway, which converts homocysteine to cysteine via the formation of a cystathionine intermediate. This takes place over two steps: In the first, cystathionine -synthase (Cys4p) catalyzes a -displacement reaction where the thiol group of homocysteine displaces the hydroxyl group of serine to produce cystathionine. In the second, cystathionine -lyase (Cys3p) catalyzes an,-elimination reaction where cystathionine is hydrolyzed to produce cysteine, -ketobutyrate, and ammonia.

References: [PMID 9409150][PMID 12480511][PMID 12702279][PMID 14967036][PMID 24291053]
